Tetrahydrofolate interconversion in Cereibacter sphaeroides (strain ATCC 17025 / ATH 2.4.3) (Rhodobacter sphaeroides)

Class: One-carbon metabolism

Member: Formate--tetrahydrofolate ligase, gene fhs (Rsph17025_0569), UniProt A4WQ11, EC 6.3.4.3
  (6S)-5,6,7,8-tetrahydrofolate + formate + ATP = (6R)-10-formyltetrahydrofolate + ADP + phosphate [RHEA:20221]
  Evidence for the pathway: by sequence model
Member: Bifunctional protein FolD, gene folD (Rsph17025_0571), UniProt A4WQ13, EC 1.5.1.5, 3.5.4.9
  (6R)-5,10-methylene-5,6,7,8-tetrahydrofolate + NADP(+) = (6R)-5,10-methenyltetrahydrofolate + NADPH [RHEA:22812]
  (6R)-5,10-methenyltetrahydrofolate + H2O = (6R)-10-formyltetrahydrofolate + H(+) [RHEA:23700]
  Function: Catalyzes the oxidation of 5,10-methylenetetrahydrofolate to 5,10-methenyltetrahydrofolate and then the hydrolysis of 5,10-methenyltetrahydrofolate to 10-formyltetrahydrofolate.
  Evidence for the pathway: by sequence model
